Ubiquinol-6 (cpd15291) in ModelSEED biochemistry

formula C39H60O4, charge 0, mass 592.0; SMILES COc1c(O)c(C)c(C/C=C(\C)CC/C=C(\C)CC/C=C(\C)CC/C=C(\C)CC/C=C(\C)CCC=C(C)C)c(O)c1OC; InChIKey DYOSCPIQEYRQEO-LPHQIWJTSA-N

Synonyms: 2-[(2E,6E,10E,14E,18E)-3,7,11,15,19,23-hexamethyltetracosa-2,6,10,14,18,22-hexaen-1-yl]-5,6-dimethoxy-3-methylbenzene-1,4-diol; ubiquinol(30)

MetaCyc UBIQUINOL-30; ChEBI 52970; BiGG q6h2

Formed in:
- H2O [inside] + Spermidine [inside] + Ubiquinone-6 [outside] => 4-Aminobutanal [inside] + 1,3-Propanediamine [inside] + Ubiquinol-6 [outside] (rxn09414)
- Succinate + Ubiquinone-6 => Fumarate + Ubiquinol-6 (rxn09417, EC 1.3.5.1)
- FADH2 + Ubiquinone-6 => FAD + Ubiquinol-6 (rxn09522)
- NADH + H+ + Ubiquinone-6 => NAD + Ubiquinol-6 (rxn09523, EC 1.6.5.2, 1.6.5.3)
- NADH [inside] + H+ [inside] + Ubiquinone-6 [outside] => NAD [inside] + Ubiquinol-6 [outside] (rxn09524)
- Formate [inside] + H+ [inside] + Ubiquinone-6 [outside] => CO2 [inside] + Ubiquinol-6 [outside] (rxn09525)
- S-Dihydroorotate [inside] + Ubiquinone-6 [outside] => Orotate [inside] + Ubiquinol-6 [outside] (rxn09563)
- S-Adenosyl-L-methionine + 2-Octaprenyl-3-methyl-5-hydroxy-6-methoxy-1,4-benzoquinol (5 repeating units) <=> S-Adenosyl-homocysteine + H+ + Ubiquinol-6 (rxn09575)
- NADH [inside] + 5 H+ [inside] + Q [inside] <=> NAD [inside] + 4 H+ [outside] + Ubiquinol-6 [inside] (rxn12213)
- NADH + Ubiquinone-9 => NAD + Ubiquinol-6 (rxn12853)
- S-Adenosyl-L-methionine + 3-Demethylubiquinone-9 => S-Adenosyl-homocysteine + Ubiquinol-6 (rxn12878)
- Spermidine [inside] + Ubiquinone-9 [outside] => 1,3-Propanediamine [inside] + Ubiquinol-6 [outside] (rxn12898)
- NADH [inside] + Ubiquinone-9 [outside] => NAD [inside] + Ubiquinol-6 [outside] (rxn13037)
- S-Dihydroorotate [inside] + Ubiquinone-9 [outside] => Orotate [inside] + Ubiquinol-6 [outside] (rxn13075)
- FADH2 + Ubiquinone-9 => FAD + Ubiquinol-6 (rxn13083)
- Formate [inside] + Ubiquinone-9 [third compartment] => CO2 [inside] + 2 H+ [outside] + Ubiquinol-6 [third compartment] (rxn13130)
- S-Adenosyl-L-methionine + 2-hexaprenyl-3-methyl-5-hydroxy-6-methoxy-1,4-benzoquinol <=> S-Adenosyl-homocysteine + H+ + Ubiquinol-6 (rxn26731, EC 2.1.1.64)
- Glycerol-3-phosphate + Ubiquinone-6 => Glycerone-phosphate + Ubiquinol-6 (rxn38990, EC 1.1.99.5)
- H2O + Pyruvate + Ubiquinone-6 => CO2 + Acetate + Ubiquinol-6 (rxn42055, EC 1.2.5.1)
- 2 H+ + 2 e- + Ubiquinone-6 <=> Ubiquinol-6 (rxn42264)
- Ubiquinone-6 + ETF-Reduced <=> Ubiquinol-6 + ETF-Oxidized (rxn42731, EC 1.5.5.1)
- Succinate + Q <=> Fumarate + Ubiquinol-6 (rxn48571, EC 1.3.5.1)
- Glycerol-3-phosphate [inside] + Ubiquinone-6 [outside] => Glycerone-phosphate [inside] + Ubiquinol-6 [outside] (rxn58440)
- Succinate [inside] + Ubiquinone-6 [outside] => Fumarate [inside] + Ubiquinol-6 [outside] (rxn58717)
- H2O [inside] + Pyruvate [inside] + Ubiquinone-6 [outside] => CO2 [inside] + Acetate [inside] + Ubiquinol-6 [outside] (rxn58756)
- 2 H+ [inside] + 2 e- [outside] + Ubiquinone-6 [outside] <=> Ubiquinol-6 [outside] (rxn59185)
Consumed in:
- Ubiquinol-6 <=> 2 H+ + Q (rxn06111, EC 1.6.5.3, 1.6.99.3)
- 1.5 H+ [outside] + 2 Cytochrome c3+ [outside] + Ubiquinol-6 [outside] <=> 1.5 H+ [inside] + 2 Cytochrome c2+ [outside] + Ubiquinone-6 [outside] (rxn09526)
- 1.5 H+ + 2 Cytochrome c3+ + Ubiquinol-6 <=> 2 Cytochrome c2+ + Ubiquinone-9 (rxn13077)
- Ubiquinol-6 + Acceptor <=> Ubiquinone-6 + Donor-H2 (rxn26733)
- 2 H+ [outside] + Ubiquinol-6 [outside] + 2 Cytochromes-C-Oxidized [outside] <=> 4 H+ [inside] + Q [outside] + 2 Cytochromes-C-Reduced [outside] (rxn30644)
- Cytochrome c3+ + Ubiquinol-6 <=> 2 H+ + Cytochrome c2+ + Q (rxn31429)
- 2 Cytochrome c3+ + Ubiquinol-6 <=> 2 H+ + 2 Cytochrome c2+ + Q (rxn48569, EC 1.10.2.2)
- NAD + Ubiquinol-6 <=> NADH + H+ + Q (rxn48570, EC 1.6.5.3, 1.6.5.8)